Brwd1 (MGI:MGI:1890651)
Organism: Mus musculus
Type: Gene Ontology causal activity model

Annotated activities:
- Brwd1 acts causally upstream of or within regulation of transcription by RNA polymerase II [direct assay: PMID 12889071]
- Brwd1 has protein binding; input Smarca4 [physical interaction: PMID 12889071]
Other statements:
- Brwd1 (located in nucleus) [direct assay: PMID 12889071]